A KEGG ortholog group

Functional classification
- KEGG Orthology (KO) > Brite Hierarchies > Protein families: signaling and cellular processes > Transporters
- Transporters > Major facilitator superfamily (MFS) > Organic acid transporters > Sialate:H+ symporter (SHS) family

The ortholog described above: MFS transporter, SHS family, sialic acid transporter
KEGG ortholog K03290
Symbol: nanT

Genes in model organisms
- Escherichia coli K-12 MG1655: nanT

Cross-references
- COG: COG0477
- TC: 2.A.1.12
